Pathway: Amino-acid degradation
Organism: Sus scrofa (Pig)

Class: Amino-acid degradation

Member: Nicotinamide N-methyltransferase, gene NNMT, UniProt Q06AV1, EC 2.1.1.1
  nicotinamide + S-adenosyl-L-methionine => 1-methylnicotinamide + S-adenosyl-L-homocysteine [RHEA:23884]
  Location: Cytoplasm
  Function: Catalyzes the N-methylation of nicotinamide using the universal methyl donor S-adenosyl-L-methionine to form N1-methylnicotinamide and S-adenosyl-L-homocysteine, a predominant nicotinamide/vitamin B3 clearance pathway (By similarity). Plays a central role in regulating cellular methylation potential, by consuming S-adenosyl-L-methionine and limiting its availability for other methyltransferases (By similarity). Actively mediates genome-wide epigenetic and transcriptional changes through hypomethylation of repressive chromatin marks, such as H3K27me3 (By similarity). In a developmental context, contributes to low levels of the repressive histone marks that characterize pluripotent embryonic stem cell pre-implantation state (By similarity). Acts as a metabolic regulator primarily on white adipose tissue energy expenditure as well as hepatic gluconeogenesis and cholesterol biosynthesis (By similarity). In white adipocytes, regulates polyamine flux by consuming S-adenosyl-L-methionine which provides for propylamine group in polyamine biosynthesis, whereas by consuming nicotinamide controls NAD(+) levels through the salvage pathway (By similarity). Via its product N1-methylnicotinamide regulates protein acetylation in hepatocytes, by repressing the ubiquitination and increasing the stability of SIRT1 deacetylase (By similarity). Can also N-methylate other pyridines structurally related to nicotinamide and play a role in xenobiotic detoxification (By similarity).
  Evidence for the pathway: by similarity
